Pathway figure: Network of the genes related with cancer and DNA replication, recombination, and repair
Paper: Highly and moderately aggressive mouse ovarian cancer cell lines exhibit differential gene expression. Fengkun Du, et al. Tumour Biol. ;37(8):11147-11162. PMC5292133, F4
Text mining of the figure suggests these Homo sapiens genes: PLK4, IL16, ITGB5, RBL1, POLE, MAOA, PPIC, AR, IFRD1, SRC, MED1, ARF6, PHLDA1, TFRC
Text mining of the figure suggests these Mus musculus genes: Plk4, Il16, Itgb5, Rbl1, Pole, Maoa, Ppic, Ar, Ifrd1, Src, Med1, Arf6, Phlda1, Tfrc

Caption: Network of the genes related with cancer and DNA replication, recombination, and repair. Ingenuity® bioinformatics pathway analysis tool were used to build a gene network relative to cancer. DNA replication, recombination, and repair using all relevant genes are listed in and . Symbols for genes representing specific categories of cellular molecules as well as interactive relationships are depicted in the legend. Color gradations are based upon gene regulation at the fold change level. Red color represents the genes overexpressed in highly aggressive ovarian cancer cell lines. Green color represents the genes overexpressed in moderately aggressive ovarian cancer cell lines. No color represents the genes that did not show any differences between two cell groups
